# hsa-miR-637

Organism: Homo sapiens
Source: DIANA-TarBase

Experimentally supported targets (41):
- AHCY (adenosylhomocysteinase)
- AHNAK2 (AHNAK nucleoprotein 2)
- AKT2 (AKT serine/threonine kinase 2)
- AMOTL2 (angiomotin like 2)
- API5 (apoptosis inhibitor 5)
- ARF6 (ARF GTPase 6)
- ARFGEF2 (ARF guanine nucleotide exchange factor 2)
- ARHGDIA (Rho GDP dissociation inhibitor alpha)
- ATG3 (autophagy related 3)
- C11orf68 (chromosome 11 open reading frame 68)
- CD99 (CD99 molecule (Xg blood group))
- CIAO1 (cytosolic iron-sulfur assembly component 1)
- COMT (catechol-O-methyltransferase)
- DDR2 (discoidin domain receptor tyrosine kinase 2)
- DDX21 (DExD-box helicase 21)
- DYNC1H1 (dynein cytoplasmic 1 heavy chain 1)
- FKBP1A (FKBP prolyl isomerase 1A)
- FLNA (filamin A)
- FOSL2 (FOS like 2, AP-1 transcription factor subunit)
- HSBP1 (heat shock factor binding protein 1)
- KHSRP (KH-type splicing regulatory protein)
- LRP1 (LDL receptor related protein 1)
- MDK (midkine)
- METTL16 (methyltransferase 16, RNA N6-adenosine)
- MLLT1 (MLLT1 super elongation complex subunit)
- MORF4L2 (mortality factor 4 like 2)
- MOV10 (Mov10 RNA helicase)
- MYCBP2 (MYC binding protein 2)
- NOL4L (nucleolar protein 4 like)
- NR2C2 (nuclear receptor subfamily 2 group C member 2)
- NUP205 (nucleoporin 205)
- NUP98 (nucleoporin 98 and 96 precursor)
- PALM2AKAP2 (PALM2 and AKAP2 fusion)
- PSMD2 (proteasome 26S subunit ubiquitin receptor, non-ATPase 2)
- RAPH1 (Ras association (RalGDS/AF-6) and pleckstrin homology domains 1)
- SHISA3 (shisa family member 3)
- SMARCA2 (SWI/SNF related BAF chromatin remodeling complex subunit ATPase 2)
- STC1 (stanniocalcin 1)
- TBX18 (T-box transcription factor 18)
- TSPAN14 (tetraspanin 14)
- ZEB2 (zinc finger E-box binding homeobox 2)
